Organism: Bacillus subtilis subsp. subtilis str. 168
Source: Abasy Atlas
Method: natural decomposition of the regulatory network into locally independent modules

Genes:
- tyrS2
- ywaE: HTH-type transcriptional regulator YwaE

Regulatory module: Module M64: tyrosyl-tRNA aminoacylation
Enriched processes: tyrosyl-tRNA aminoacylation (GO:0006437, q = 1.6e-02)
